PRP4 (SGD:S000006382)
Organism: Saccharomyces cerevisiae S288C
Type: Gene Ontology causal activity model

Annotated activities:
- PRP4 acts in snoRNA splicing (input SNR17B; input SNR17A) [mutant phenotype: PMID 8202378]
- PRP4 acts in spliceosomal conformational changes to generate catalytic conformation [mutant phenotype: PMID 28864812]
- PRP4 has no recorded molecular function [no data found: GO_REF:0000015]
Other statements:
- PRP4 (part of U4/U6 x U5 tri-snRNP complex) [direct assay: PMID 10377396]